Endocrine Disruptors
organism not stated, Comparative Toxicogenomics Database, MeSH D052244

Endocrine Disruptors results in decreased expression of:
- EZH2 (PMID 27478869)

Effects on cell and tissue processes:
- Endocrine Disruptors affects DNA methylation (PMID 27421580)
- Endocrine Disruptors affects generation of ovulation cycle rhythm, in Urogenital System (PMID 27421580)
- Endocrine Disruptors affects hormone-mediated signaling pathway (PMID 27421580)
- Endocrine Disruptors affects mating behavior (PMID 27421580)
- Endocrine Disruptors results in decreased positive regulation of histone H3-K27 trimethylation, in Uterus (PMID 27478869)
- Endocrine Disruptors affects reproductive structure development, in Urogenital System (PMID 27421580)
